KDO(2)-lipid IV(A) with laurate (cpd29678) in ModelSEED biochemistry

formula C96H172N2O38P2, charge -4

BiGG kdo2lipid4L

Formed in:
- 2 H+ + kdo2-lipid iva + Dodecanoyl-ACP <=> ACP + KDO(2)-lipid IV(A) with laurate (rxn30015)
Consumed in:
- Myristoyl-ACPs + KDO(2)-lipid IV(A) with laurate <=> 2 H+ + kdo2-lipid a + ACP (rxn30016)